A drug group

## Class
* Metabolizing enzyme inhibitor

This drug group is CYP2D6 inhibitor.
KEGG drug group DG01645

## Members
* Cimetidine
* D00295  Cimetidine (JP19/USP/INN)  <JP/US>
* D03503  Cimetidine hydrochloride (USP)  <US>
* Ranitidine
* D00422  Ranitidine (USAN/INN)
* D00673  Ranitidine hydrochloride (JP19/USP)  <US>
* D05699  Ranitidine bismuth citrate (USAN)
* Metoclopramide
* D00726  Metoclopramide (JP19/INN)  <JP>
* D02213  Metoclopramide hydrochloride (JAN)  <JP>
* D05008  Metoclopramide hydrochloride (USP)  <US>
* Rolapitant
* D10742  Rolapitant (USAN/INN)
* D08988  Rolapitant hydrochloride (USAN)  <US>
* Teneligliptin
* D08616  Teneligliptin (INN)
* D09756  Teneligliptin hydrobromide hydrate (JAN)  <JP>
* D11968  Teneligliptin hydrobromide (JAN)
* Ticlopidine
* D08594  Ticlopidine (INN)
* D01028  Ticlopidine hydrochloride (JP19/USP)  <JP>
* Berotralstat
* D11673  Berotralstat (USAN/INN)
* D11674  Berotralstat hydrochloride (JAN/USAN)  <JP/US>
* Dronedarone
* D02537  Dronedarone (INN)
* D03914  Dronedarone hydrochloride (USP)  <US>
* Midodrine
* D08220  Midodrine (INN)
* D01307  Midodrine hydrochloride (JP19/USP)  <JP/US>
* Ranolazine
* D05700  Ranolazine (USAN/INN)  <US>
* D05701  Ranolazine hydrochloride (USAN)
* Hydralazine
* D08044  Hydralazine (INN)
* D01302  Hydralazine hydrochloride (JP19/USP)  <JP/US>
* D04458  Hydralazine polistirex (USAN)
* Mibefradil
* D08217  Mibefradil (INN)
* D05024  Mibefradil dihydrochloride (USAN)
* Bepridil
* D07520  Bepridil (INN)
* D00631  Bepridil hydrochloride (USAN); Bepridil hydrochloride hydrate (JAN)  <JP>
* Terbinafine
* D02375  Terbinafine (USAN/INN)
* D02219  Terbinafine hydrochloride (JP19/USP)  <JP/US>
* Tripelennamine
* D08645  Tripelennamine (INN)
* D02091  Tripelennamine hydrochloride (USP)
* D06246  Tripelennamine citrate
* Clemastine
* D03535  Clemastine (USAN)
* D00666  Clemastine fumarate (JP19/USP)  <JP/US>
* D09535  Mirabegron (JAN/USAN/INN)  <JP/US>
* Cinacalcet
* D03504  Cinacalcet (USAN)
* D03505  Cinacalcet hydrochloride (JAN/USAN)  <JP/US>
* D01078  Telithromycin (JAN/USAN/INN)
* D10093  Asunaprevir (JAN/USAN)
* D10756  Elvitegravir, cobicistat, emtricitabine and tenofovir disoproxil  <US>
* D10832  Darunavir and cobicistat  <JP/US>
* D10753  Atazanavir and cobicistat  <US>
* D10755  Elvitegravir, cobicistat, emtricitabine and tenofovir alafenamide  <JP/US>
* D11382  Darunavir, cobicistat, emtricitabine and tenofovir alafenamide  <JP/US>
* Dacomitinib
* D09883  Dacomitinib (INN)
* D10514  Dacomitinib (USAN); Dacomitinib hydrate (JAN)  <US>
* Panobinostat
* D10319  Panobinostat (USAN/INN)
* D10019  Panobinostat lactate (JAN)
* D00567  Celecoxib (JP19/USP/INN)  <JP/US>
* D02748  Peginterferon alfa-2b (USAN/INN); Peginterferon alfa-2b (genetical recombination) (JAN)
* D05928  Stiripentol (JAN/USAN/INN)  <JP/US>
* Chlorpromazine
* D00270  Chlorpromazine (USP/INN)
* D00789  Chlorpromazine hydrochloride (JP19/USP)  <JP/US>
* D03274  Chlorpromazine hibenzate (JAN)
* D04034  Chlorpromazine phenolphthalinate (JAN)  <JP>
* D09819  Chlorpromazine tannate (JAN)
* Asenapine
* D11769  Asenapine (INN)  <US>
* D02995  Asenapine maleate (JAN/USAN)  <JP/US>
* Fluoxetine
* D00326  Fluoxetine (USAN/INN)
* D00823  Fluoxetine hydrochloride (JAN/USP)  <US>
* Paroxetine
* D02362  Paroxetine (USP/INN)
* D02260  Paroxetine hydrochloride hemihydrate (USP); Paroxetine hydrochloride hydrate (JP19)  <JP/US>
* D05374  Paroxetine hydrochloride (USP)  <US>
* D05375  Paroxetine mesylate (USAN)  <US>
* Fluvoxamine
* D07984  Fluvoxamine (INN)
* D00824  Fluvoxamine maleate (JP19/USP)  <JP/US>
* Escitalopram
* D07913  Escitalopram (INN)
* D02567  Escitalopram oxalate (JAN/USP)  <JP/US>
* D02561  Moclobemide (USAN/INN)
* Duloxetine
* D07880  Duloxetine (INN)
* D01179  Duloxetine hydrochloride (JAN/USP)  <JP/US>
* Halofantrine
* D08033  Halofantrine (INN)
* D02485  Halofantrine hydrochloride (USAN)
* D08837  Aclidinium bromide (JAN/USAN/INN)  <JP/US>
* Dexchlorpheniramine
* D07803  Dexchlorpheniramine (INN)
* D00668  Dexchlorpheniramine maleate (USP); d-Chlorpheniramine maleate (JP19)  <JP/US>
* D00707  Fomepizole (JAN/USAN/INN)  <JP/US>
* D09881  Cobicistat (JAN/USAN/INN)  <US>
